Organism: Homo sapiens
Source: CORUM
Cell line: HEK-293T cells; human primary fibroblasts
Purification: coimmunoprecipitation; blue native page
Reference: PMID 17557076

Subunits (7):
- NDUFB6 (NADH:ubiquinone oxidoreductase subunit B6): NADH dehydrogenase [ubiquinone] 1 beta subcomplex subunit 6
- NDUFS3 (NADH:ubiquinone oxidoreductase core subunit S3): NADH dehydrogenase [ubiquinone] iron-sulfur protein 3, mitochondrial
- NDUFA6 (NADH:ubiquinone oxidoreductase subunit A6): NADH dehydrogenase [ubiquinone] 1 alpha subcomplex subunit 6
- NDUFA9 (NADH:ubiquinone oxidoreductase subunit A9): NADH dehydrogenase [ubiquinone] 1 alpha subcomplex subunit 9, mitochondrial
- NDUFS7 (NADH:ubiquinone oxidoreductase core subunit S7): NADH dehydrogenase [ubiquinone] iron-sulfur protein 7, mitochondrial
- NDUFAF1 (NADH:ubiquinone oxidoreductase complex assembly factor 1): Complex I intermediate-associated protein 30, mitochondrial
- MT-ND1 (mitochondrially encoded NADH dehydrogenase 1): NADH-ubiquinone oxidoreductase chain 1

Complex: Respiratory chain complex I (early intermediate NDUFAF1 assembly), mitochondrial
Complex I is the first multiprotein complex of the OXPHOS system and participates in the formation of a proton gradient across the inner mitochondrial membrane coupled to transfer of electrons from NADH to ubiquinone.NDUFAF1 is a crucial component in the early assembly of complex I but not of the mature holoenzyme.
Synonyms: NADH:ubiquinone oxidoreductase (EC 1.6.5.3) incomplete intermediate
Functions: mitochondrial inner membrane; oxidative phosphorylation; aerobic respiration; respiratory electron transport chain; protein-containing complex assembly; proton transmembrane transport
Disease: Complex I is involved e.g. in mitochondrial diseases, cardioencephalomyopathy (gene CIA30), or deficiency in fibroblasts.
